An enzyme

Reaction
  L-tyrosine + a 5,6,7,8-tetrahydropteridine + O2 = L-dopa + a 4a-hydroxy-5,6,7,8-tetrahydropteridine

Reactions in KEGG
  Tetrahydrobiopterin + L-Tyrosine + Oxygen <=> 3,4-Dihydroxy-L-phenylalanine + Dihydrobiopterin + H2O (R01815)
  L-Tyrosine + Tetrahydrobiopterin + Oxygen <=> 3,4-Dihydroxy-L-phenylalanine + 4a-Hydroxytetrahydrobiopterin (R07212)
  L-Tyrosine + Tetrahydropteridine + Oxygen <=> 3,4-Dihydroxy-L-phenylalanine + 4a-Hydroxy-5,6,7,8-tetrahydropteridine (R12541)

Substrates
  L-tyrosine; 5,6,7,8-tetrahydropteridine; O2

Products
  L-dopa; 4a-hydroxy-5,6,7,8-tetrahydropteridine

Pathways
  Tyrosine metabolism (map00350)
  Folate biosynthesis (map00790)
  Isoquinoline alkaloid biosynthesis (map00950)
  Metabolic pathways (map01100)
  Biosynthesis of secondary metabolites (map01110)

The enzyme described above: tyrosine 3-monooxygenase
EC 1.14.16.2
Class: Oxidoreductases > Acting on paired donors, with incorporation or reduction of molecular oxygen > With reduced pteridine as one donor, and incorporation of one atom of oxygen into the other donor
Systematic name: L-tyrosine,tetrahydropteridine:oxygen oxidoreductase (3-hydroxylating)
Also called: L-tyrosine hydroxylase; tyrosine 3-hydroxylase; tyrosine hydroxylase

Comment
  The active centre contains mononuclear iron(II). The enzyme is activated by phosphorylation, catalysed by EC 2.7.11.31, [hydroxymethylglutaryl-CoA reductase (NADPH)] kinase. The 4a-hydroxytetrahydropteridine formed can dehydrate to 6,7-dihydropteridine, both spontaneously and by the action of EC 4.2.1.96, 4a-hydroxytetrahydrobiopterin dehydratase. The 6,7-dihydropteridine must be enzymically reduced back to tetrahydropteridine, by EC 1.5.1.34, 6,7-dihydropteridine reductase, before it slowly rearranges into the more stable but inactive compound 7,8-dihydropteridine.

Orthologs
  tyrosine 3-monooxygenase (TH, K00501): human TH

History
  EC 1.14.16.2 created 1972, modified 2003, modified 2019

References
  El Mestikawy S et al. Tyrosine hydroxylase activation in depolarized dopaminergic terminals--involvement of Ca2+-dependent phosphorylation. Nature 302:830-2 (1983) PMID:6133218
  Ikeda M et al. Phenylalanine as substrate and inhibitor of tyrosine hydroxylase. Arch Biochem Biophys 120:420-7 (1967) PMID:6033458
  NAGATSU T et al. TYROSINE HYDROXYLASE. THE INITIAL STEP IN NOREPINEPHRINE BIOSYNTHESIS. J Biol Chem 239:2910-7 (1964) PMID:14216443
  Pigeon D et al. [Copurification of tyrosine hydroxylase from rat pheochromocytoma by protein kinase] C R Acad Sci III 302:435-8 (1986) PMID:2872947
  Goodwill KE et al. Crystal structure of tyrosine hydroxylase at 2.3 A and its implications for inherited neurodegenerative diseases. Nat Struct Biol 4:578-85 (1997) PMID:9228951
